NDUFB9: pathway-derived functional interactions
Reactome functional interaction network. Organism: Homo sapiens.

- NDUFB9 is acted on by [activation] COQ10A, COQ10B, DMAC1, DMAC2, LYRM2, NDUFAF8, PYURF.
- NDUFB9 is functionally linked, without direction, to [same complex, shared input] ACAD9, COA1, ECSIT, MT-ND1, MT-ND2, MT-ND3, MT-ND4, MT-ND5, MT-ND6, NDUFA12, NDUFA9, NDUFAF1, NDUFAF2, NDUFAF3, NDUFAF4, NDUFAF5, NDUFAF6, NDUFAF7, NDUFB6, NDUFS1, NDUFS2, NDUFS3, NDUFS4, NDUFS5, NDUFS6, NDUFS7, NDUFS8, NDUFV1, NDUFV2, NDUFV3, TIMMDC1, TMEM126B, TMEM186.
- NDUFB9 is functionally linked, without direction, to [same complex] NDUFA1, NDUFA10, NDUFA11, NDUFA13, NDUFA2, NDUFA3, NDUFA5, NDUFA6, NDUFA7, NDUFA8, NDUFAB1, NDUFB1, NDUFB10, NDUFB11, NDUFB2, NDUFB3, NDUFB4, NDUFB5, NDUFB7, NDUFB8, NDUFC1, NDUFC2.